Calcium-activated K+ Channels in Pancreatic Beta-Cells (CellML model)

Publication: PMID 12198088

This is the original unchecked version of the model imported from the previous CellML model repository, 24-Jan-2006.
Pancreatic beta cells of the islets of Langerhans play an important role in the control of blood glucose levels by secreting insulin in response to an increase in extracellular glucose concentration. Increased glucose concentration also induces rhythmical electrical activity in beta cells. This activity consists of the periodic plateaus and spikes of Ca2+-dependent action potentials, which enhance Ca2+ influx and insulin secretion. Two KCa channels are present in beta cells: a voltage dependent, "fast", large conductance KCa, and a slowly activating and deactivating KCa current, Kslow. Kslow is thought to be responsible for islet pacemaking.
Experimental data suggest that both cytosolic calcium and calcium from the endoplasmic reticulum (ER) play an essential role in the activation of Kslow channels. In their 2002 paper, P.B. Goforth, R. Bertram, F.A. Khan, M. Zhang, A. Sherman, and L.S. Satin develop two mathematical models to test this theory (see below). Their first minimal model lacks a separate subspace, and they found that this two component model (cytosol and ER) was insufficient to explain Ca2+-induced activation of Kslow channels. However, their second model incorporated a localised pool of Ca2+ in a subspace located between the plasma membrane and the ER. In this model, subspace [Ca2+] is positively correlated with changes in cytosolic [Ca2+], but with a gradient that reflects Ca2+ efflux from the ER. The simulations from this model were consistent with experimental data.
The complete original paper reference is cited below:
Calcium-activated K+ Channels of Mouse Beta-cells are Controlled by Both Store and Cytoplasmic Ca2+: Experimental and Theoretical Studies, P.B. Goforth, R. Bertram, F.A. Khan, M. Zhang, A. Sherman, and L.S. Satin, 2002, Journal of General Physiology , 120, 307-322. (Full text and PDF versions of the article are available to subscribers on the Journal of General Physiology website.) PubMed ID: 12198088
The raw CellML descriptions of the model can be downloaded in various formats as described in .

Component membrane
  values: V = -65 millivolt, Cm = 5300 femtoF
  d(V)/dtime = (-(i_Ca + i_K + i_KATP + i_KCa + i_Leak)) / Cm
Component calcium_current
  values: V_Ca = 30 millivolt, g_Ca = 1200 picoS
  i_Ca = g_Ca * m_infinity * (V - V_Ca)
Component calcium_current_m_gate
  values: Vm = -15 millivolt, Sm = 8 millivolt
  m_infinity = 1 / (1 + exp((Vm - V) / Sm))
Component rapidly_activating_K_current
  values: V_K = -70 millivolt, g_K = 2500 picoS
  i_K = g_K * n * (V - V_K)
Component rapidly_activating_K_current_n_gate
  values: n = 0.0001, tau_n = 11.1 millisecond, Vn = -15 millivolt, Sn = 5.6 millivolt
  d(n)/dtime = (n_infinity - n) / tau_n
  n_infinity = 1 / (1 + exp((Vn - V) / Sn))
Component Ca_activated_K_current
  values: g_KCa = 800 picoS
  i_KCa = g_KCa * w * (V - V_K)
Component Ca_activated_K_current_w_gate
  values: Kd = 0.6 micromolar, q = 5
  w = c^q / (c^q + Kd^q)
Component ATP_dependent_K_current
  values: g_KATP = 60 picoS
  i_KATP = g_KATP * (V - V_K)
Component leak_current
  values: g_Leak = 15 picoS, V_Leak = -30 millivolt
  i_Leak = g_Leak * (V - V_Leak)
Component calcium_concentrations
  values: c = 0.014 micromolar, c_ER = 110 micromolar, f_CYT = 0.01, f_ER = 0.005, alpha = 4.5e-06 micromolar per fA ms, F = 96845 coulomb per mole
  d(c)/dtime = f_CYT * (-(alpha * i_Ca + J_PMCA + J_SERCA) + J_RELEASE)
  alpha = 1 / (2 * F * V_CYT)
  V_CYT = 25 * V_ER
  V_ER = V_CYT / 25
  d(c_ER)/dtime = f_ER * V_CYT / V_ER * (J_SERCA - J_RELEASE)
Component calcium_fluxes
  values: k_PMCA = 0.08 per millisecond, k_SERCA = 0.08 per millisecond, p_ER = 0.0001 per millisecond
  J_PMCA = k_PMCA * c
  J_SERCA = k_SERCA * c
  J_RELEASE = p_ER * (c_ER - c)